An enzyme

## Reaction
* D-xylose + NAD+ = D-xylonolactone + NADH + H+

## Reactions in KEGG
* D-Xylose + NAD+ <=> D-Xylonolactone + NADH + H+ (R01429)

## Substrates
* D-xylose; NAD+

## Products
* D-xylonolactone; NADH; H+

## Pathways
* Pentose and glucuronate interconversions (map00040)
* Metabolic pathways (map01100)

Name of this enzyme: D-xylose 1-dehydrogenase
EC 1.1.1.175
Class: Oxidoreductases > Acting on the CH-OH group of donors > With NAD+ or NADP+ as acceptor
Systematic name: D-xylose:NAD+ 1-oxidoreductase
Also called: NAD+-D-xylose dehydrogenase; D-xylose dehydrogenase; (NAD+)-linked D-xylose dehydrogenase

## Orthologs
* D-xylose 1-dehydrogenase (xylB, K22185)

## History
* EC 1.1.1.175 created 1978

## References
* Yamanaka K et al. A specific NAD-D-xylose dehydrogenase from Arthrobacter sp. Agric Biol Chem 41:1493-1499 (1977)
